MetaCyc pathway: stachyose biosynthesis

4 reactions in ModelSEED biochemistry, ordered through shared intermediates.

1. rxn00888 | UDP-galactose:myo-inositol 3-alpha-D-galactosyltransferase | UDP-galactose + L-Inositol <=> UDP + H+ + Galactinol | EC 2.4.1.123; dG'0 -1.3 +/- 0.7 kcal/mol (eQuilibrator)
2. rxn01738 | 1-alpha-D-Galactosyl-myo-inositol:sucrose 6-alpha-D-galactosyltransferase | Sucrose + Galactinol <=> L-Inositol + Melitose | EC 2.4.1.82; dG'0 -0.8 +/- 1.8 kcal/mol (dGPredictor)
3. rxn02451 | 1-alpha-D-Galactosyl-myo-inositol:raffinose galactosyltransferase | Melitose + Galactinol <=> L-Inositol + Stachyose | EC 2.4.1.67; dG'0 -0.8 +/- 0.0 kcal/mol (openTECR)
4. rxn46403 | unnamed reaction | L-Inositol + UDP-D-galactopyranose <=> UDP + H+ + Galactinol | EC 2.4.1.123; dG'0 -1.8 +/- 0.5 kcal/mol (eQuilibrator)

Classes: Oligosaccharide Biosynthesis; Carbohydrate Biosynthesis